Reaction: H2O2 + Guaiacol <-> 2 H2O + Oxidized donor (SABIO-RK)

Armoracia rusticana: peroxidase (EC 1.11.1.7), PRXC1A (P00433), PRXC1B (P15232), PRXC3 (P17180), PRXC1C (P15233), PRXC2 (P17179). Source: Role of arginine 38 in horseradish peroxidase. A critical residue for substrate binding and catalysis (PMID 8626735).
  Guaiacol + H2O2 => Oxidized donor + H2O; recombinant; pH 7, 25 °C; concentration(unknown compound) 0 to 2e-06 M, Km(Guaiacol) 0.0009 ± 0.0001 M, concentration(H2O2) 0 to 4e-06 M, kcat 376 ± 30 s^-1, Km(H2O2) 8.3e-05 ± 6e-06 M
Armoracia rusticana: peroxidase (EC 1.11.1.7), PRXC1C (P15233), PRXC1B (P15232). Source: Kinetic characterization of phenol and aniline derivates as substrates of peroxidase (PMID 15493874).
  Guaiacol + H2O2 => H2O + Oxidized donor; pH 7; rate const. 1800 ± 200 s^-1, kcat 990 ± 50 s^-1, rate const. 2.1e+05 ± 1e+04 M^-1 s^-1, concentration(unknown compound) 1e-10 to 1e-09 M, Km(H2O2) 5.8e-05 ± 6e-06 M, rate const. 1.7e+07 ± 1.4e+06 M^-1 s^-1, Km(Guaiacol) 0.0047 ± 0.0004 M, rate const. 2170 ± 121 s^-1
Armoracia rusticana: peroxidase (EC 1.11.1.7), PRXC1C (P15233), PRXC2 (P17179), PRXC1B (P15232), PRXC1A (P00433), PRXC3 (P17180). Source: Role of arginine 38 in horseradish peroxidase. A critical residue for substrate binding and catalysis (PMID 8626735).
  Guaiacol + H2O2 => H2O + Oxidized donor
  values for wildtype, pH 7.0, 25.0 °C: Km(Guaiacol) 0.0008 M, Km(H2O2) 0.000107 M, Km(Guaiacol) 0.0009 M, Km(H2O2) 8.3e-05 M, kcat(Guaiacol) 400 s^-1, kcat(H2O2) 400 s^-1, kcat(Guaiacol) 376 s^-1, kcat(H2O2) 376 s^-1
  values for mutant R38L, pH 7.0, 25.0 °C: Km(Guaiacol) 0.0023 M, Km(H2O2) 0.0035 M, kcat(Guaiacol) 13.2 s^-1, kcat(H2O2) 13.2 s^-1
Armoracia rusticana: peroxidase (EC 1.11.1.7), PRXC3 (P17180), PRXC1C (P15233), PRXC1A (P00433), PRXC2 (P17179), PRXC1B (P15232). Source: Role of arginine 38 in horseradish peroxidase. A critical residue for substrate binding and catalysis (PMID 8626735).
  H2O2 + Guaiacol => H2O + Oxidized donor; pH 7, 25 °C; Km(Guaiacol) 0.0008 ± 0.0001 M, kcat 400 ± 25 s^-1, concentration(unknown compound) 0 to 2e-06 M, concentration(H2O2) 0 to 4e-06 M, Km(H2O2) 0.000107 ± 6e-06 M
Brassica oleracea: peroxidase (EC 1.11.1.7).
  H2O2 + Guaiacol => H2O + Oxidized donor; rate law Ping Pong Bi Bi; pH 6, 25 °C; concentration(Guaiacol) 0.001 to 0.015 M, Km(Guaiacol) 0.000305 M
  H2O2 + Guaiacol => H2O + Oxidized donor; rate law Ping Pong Bi Bi; pH 6, 25 °C; concentration(Guaiacol) 0.001 to 0.015 M, Km(Guaiacol) 0.000711 M
  Guaiacol + H2O2 => H2O + Oxidized donor; rate law Ping Pong Bi Bi; pH 6, 25 °C; Km(Guaiacol) 0.008789 M, concentration(Guaiacol) 0.001 to 0.015 M
  Guaiacol + H2O2 => Oxidized donor + H2O; rate law Ping Pong Bi Bi; pH 6, 25 °C; Vmax 9.5e-05 M s^-1, concentration(H2O2) 0.0001 to 0.001 M, Km(H2O2) 4.2e-05 M
  H2O2 + Guaiacol => H2O + Oxidized donor; rate law Ping Pong Bi Bi; pH 6, 25 °C; concentration(H2O2) 0.0001 to 0.001 M, Vmax 0.000195 M s^-1, Km(H2O2) 0.000128 M
  H2O2 + Guaiacol => H2O + Oxidized donor; rate law Ping Pong Bi Bi; pH 6, 25 °C; Km(H2O2) 0.009731 M, Vmax 0.0073 M s^-1, concentration(H2O2) 0.0002 to 0.001 M
Phanerochaete chrysosporium: lignin peroxidase (EC 1.11.1.14). Source: Mechanistic features of lignin peroxidase-catalyzed oxidation of substituted phenols and 1,2-dimethoxyarenes (PMID 12857756).
  H2O2 + Guaiacol => H2O + Oxidized donor; rate law Michaelis-Menten; pH 3.5; concentration(H2O2) 0.0003 M, concentration(unknown compound) 2e-07 M, concentration(Guaiacol) 0 to 0.002 M, kcat 38 ± 1 s^-1, Km(Guaiacol) 0.00017 ± 2e-05 M